Organism: Aspergillus minisclerotigenes SRRC 0535
Core enzymes: NRPS-like

Genes, in cluster order
- asaA (AZL87936.1; 338 aa, -): transcription coregulator AsaA
- asaB (AZL87937.1; 298 aa, +): 2OG-Fe(II)-dependent dioxygenase AsaB
- asaC (AZL87938.1; 1021 aa, -): NRPS-like enzyme AsaC
- asaD (AZL87939.1; 519 aa, +): cytochrome P450 monooxygenase AsaD
- asaR (AZL87940.1; 634 aa, +): transcription factor AsaR
- asaE (AZL87941.1; 442 aa, +): major facilitator superfamily transporter AsaE

References: doi:10.3920/WMJ2018.2397

The cluster makes aspergillic acid (FunBGCs FBGC00132).